MNXR111129: R07508

Reaction: (+)-alpha-tocopherol = beta-tocopherol
Not balanced or not checked.

The same reaction in each source database:
- KEGG R07508: beta-Tocopherol <=> alpha-Tocopherol
- ModelSEED rxn07339 (R07508): beta-Tocopherol = Vitamin E
